Gbp2 (MGI:MGI:102772)
Organism: Mus musculus
Type: Gene Ontology causal activity model

Annotated activities:
- Gbp2 has GTPase activity [PMID 9862701]
- Gbp2 acts causally upstream of or within cellular response to interferon-beta [PMID 19158679]
- Gbp2 acts causally upstream of or within defense response to protozoan [PMID 18025219]
- Gbp2 acts causally upstream of or within cellular response to lipopolysaccharide [PMID 18025219]
- Gbp2 acts causally upstream of or within response to bacterium [PMID 23012479]
- Gbp2 acts causally upstream of or within cellular response to type II interferon [PMID 18025219]
- Gbp2 acts causally upstream of or within adhesion of symbiont to host [PMID 18025219]
- Gbp2 acts causally upstream of or within defense response to Gram-positive bacterium [PMID 18025219]
Other statements:
- Gbp2 (located in cytoplasmic vesicle) [PMID 18025219]
- Gbp2 (located in symbiont-containing vacuole membrane) [PMID 18025219]